Pathway: chorismate biosynthesis
Organism: Mycobacteroides abscessus (strain ATCC 19977 / DSM 44196 / CCUG 20993 / CIP 104536 / JCM 13569 / NCTC 13031 / TMC 1543 / L948) (Mycobacterium abscessus)

Class: Metabolic intermediate biosynthesis

Sub-pathway: chorismate from D-erythrose 4-phosphate and phosphoenolpyruvate
Step 3 of 7: 3-dehydroquinate dehydratase, gene aroQ (MAB_2840c), UniProt B1MCE8, EC 4.2.1.10
  3-dehydroquinate = 3-dehydroshikimate + H2O [RHEA:21096]
  Evidence for the pathway: by sequence model
Step 7 of 7: Chorismate synthase, gene aroC (MAB_2843c), UniProt B1MCF1, EC 4.2.3.5
  5-O-(1-carboxyvinyl)-3-phosphoshikimate = chorismate + phosphate [RHEA:21020]
  Cofactors: FMNH2
  Function: Catalyzes the anti-1,4-elimination of the C-3 phosphate and the C-6 proR hydrogen from 5-enolpyruvylshikimate-3-phosphate (EPSP) to yield chorismate, which is the branch point compound that serves as the starting substrate for the three terminal pathways of aromatic amino acid biosynthesis. This reaction introduces a second double bond into the aromatic ring system.
  Evidence for the pathway: by sequence model
